IGHV1-69 (Homo sapiens): relations recorded in Comparative Toxicogenomics Database
Gene-to-gene relations here were derived automatically, often by joining two papers through a shared chemical. They need not mean that one gene acts on the other.

IGHV1-69 has its state changed by ABCC1 [PMID 12018890, 23052202, 26598702]; AQP9 [PMID 15336539, 16968895, 19100828, 23563754, 25953102, 26598702]; CSF3 [PMID 22940758, 26598702]; SLC2A1 [PMID 17064664, 26598702].
IGHV1-69 is affected by Arsenic Trioxide [PMID 26598702]; CGP 52608 [PMID 28238834]; methyl methanesulfonate [PMID 23649840].
IGHV1-69 is in a complex with RORA.